Curated chemical-gene interactions, Comparative Toxicogenomics Database
Organism: Canis lupus familiaris

Effects on cell and tissue processes:
- the compound results in decreased regulation of blood pressure, in Cardiovascular System (PMID 2857783)
- Hexamethonium inhibits the reaction [the compound results in decreased regulation of blood pressure], in Cardiovascular System (PMID 2857783)
- the compound inhibits the reaction [Norepinephrine results in increased vasoconstriction], in Hindlimb (PMID 2857783)
- [Propranolol co-treated with the compound co-treated with Hexamethonium] results in increased vasoconstriction, in Hindlimb (PMID 2857783)
- the compound results in increased vasodilation, in Hindlimb (PMID 2857783)
- Propranolol inhibits the reaction [the compound results in increased vasodilation], in Hindlimb (PMID 2857783)

Compound: ASL 7022 (MeSH C036054)
